A lipid-related gene of Homo sapiens (LIPID MAPS Proteome Database).

EC Number: 3.1.6.8
Summary: The protein encoded by this gene hydrolyzes cerebroside sulfate to cerebroside and sulfate. Defects in this gene lead to metachromatic leucodystrophy (MLD), a progressive demyelination disease which results in a variety of neurological symptoms and ultimately death. Alternatively spliced transcript variants have been described for this gene. [provided by RefSeq, Dec 2010]
Catalytic Activity: A cerebroside 3-sulfate + H(2)O = a cerebroside + sulfate.
Cofactor: Name=Ca(2+); Xref=ChEBI
Disease: Leukodystrophy metachromatic (MLD) [MIM
Disease: Multiple sulfatase deficiency (MSD) [MIM
Enzyme Regulation: Inhibited by phosphate. The phosphate forms a covalent bond with the active site 3-oxoalanine.
Function: Hydrolyzes cerebroside sulfate.
Ptm: The conversion to 3-oxoalanine (also known as C- formylglycine, FGly), of a serine or cysteine residue in prokaryotes and of a cysteine residue in eukaryotes, is critical for catalytic activity. This post-translational modification is severely defective in multiple sulfatase deficiency (MSD).
Similarity: Belongs to the sulfatase family.
Subcellular Location: Lysosome.
Subunit: Homodimer at neutral pH and homooctamer at acidic pH. Exists both as a single chain of 58 kDa (component A) or as a chain of 50 kDa (component B) linked by disulfide bond(s) to a 7 kDa chain (component C). Interacts with SUMF1. {ECO
KEGG pathways: Lysosome; Sphingolipid metabolism
Reactome pathways: Glycosphingolipid metabolism; The activation of arylsulfatases
GO function: arylsulfatase activity (TAS); calcium ion binding (IDA); cerebroside-sulfatase activity (TAS); sulfuric ester hydrolase activity (IDA)
GO process: autophagy (IEA); binding of sperm to zona pellucida (IEA); cellular protein metabolic process (TAS); central nervous system development (IEA); glycosphingolipid metabolic process (TAS); post-translational protein modification (TAS); response to estrogen (IEA); response to ethanol (IEA); response to methylmercury (IEA); response to nutrient (IEA); response to pH (IEA); small molecule metabolic process (TAS); sphingolipid metabolic process (TAS)
GO component: acrosomal vesicle (IEA); endoplasmic reticulum lumen (TAS); endosome (IEA); extracellular space (IEA); extracellular vesicular exosome (IDA); extrinsic component of external side of plasma membrane (IEA); integral component of membrane (IEA); lysosomal lumen (TAS); lysosome (TAS)
Domains: Alkaline phosphatase-like, alpha/beta/alpha; Alkaline-phosphatase-like, core domain; Sulfatase; Sulfatase, conserved site

Name of this entry: ARSA, arylsulfatase A (Homo sapiens).